EC 1.1.1.345: D-2-hydroxyacid dehydrogenase (NAD+) (BRENDA) (part 2 of 2)
Reaction: an (R)-2-hydroxycarboxylate + NAD+ = a 2-oxocarboxylate + NADH + H+

Bernard, N.; Johnsen, K.; Ferain, T.; Garmyn, D.; Hols, P.; Holbrook, J.J.; Delcour, J. NAD(+)-dependent D-2-hydroxyisocaproate dehydrogenase of Lactobacillus delbrueckii subsp. bulgaricus. Gene cloning and enzyme characterization (1994), Eur. J. Biochem., 224, 439-446.
Organisms: Lactobacillus delbrueckii
Protein: hdhA (Q48534)
Substrates and products: 2-oxohexanoate + NADH + H+ -> 2-hydroxyhexanoate + NAD+ (i.e. 2-oxocaproate); 2-oxopentanoate + NADH + H+ -> 2-hydroxypentanoate + NAD+ (i.e. 2-oxovalerate); 4-methyl-2-oxopentanoate + NADH + H+ -> (R)-2-hydroxy-4-methylpentanoate + NAD+ (i.e. 2-oxoisocaproate; product: i.e. (R)-2-hydroxyisocaproate); phenylpyruvate + NADH + H+ -> phenyllactate + NAD+
Cofactors: NADH
Inhibitors (-): 2-Oxohexanoate (substrate inhibition); 2-oxopentanoate (substrate inhibition); 4-methyl-2-oxopentanoate (substrate inhibition); phenylpyruvate (substrate inhibition)
KM: 0.02 mM for 2-Oxohexanoate (pH 7.5, 25°C); 0.022 mM for 4-methyl-2-oxopentanoate (pH 7.5, 25°C); 0.031 mM for phenylpyruvate (pH 7.5, 25°C); 0.057 mM for 2-oxopentanoate (pH 7.5, 25°C)
Subunits: x * 36948, calculated from sequence
Molecular weight: 36948 Da (x * 36948, calculated from sequence)
pH optimum: 7.5 (assay at)
Temperature optimum: 25 °C (assay at)
Cloning: expression in Escherichia coli
Names used: D-2-hydroxyisocaproate dehydrogenase; HdhD

Holton, S.; Anandhakrishnan, M.; Geerlof, A.; Wilmanns, M. Structural characterization of a D-isomer specific 2-hydroxyacid dehydrogenase from Lactobacillus delbrueckii ssp. bulgaricus (2013), J. Struct. Biol., 181, 179-184 .
Organisms: Lactobacillus delbrueckii subsp. bulgaricus, Lactobacillus delbrueckii subsp. bulgaricus ATCC 11842
Protein: Ldb1010 (Q1GAA2) [Lactobacillus delbrueckii subsp. bulgaricus, Lactobacillus delbrueckii subsp. bulgaricus ATCC 11842]
Natural substrates and products: (R)-2-hydroxycarboxylate + NAD+ <=> a 2-oxocarboxylate + NADH + H+ [Lactobacillus delbrueckii subsp. bulgaricus, Lactobacillus delbrueckii subsp. bulgaricus ATCC 11842]
Substrates and products: phenylpyruvate + NADH + H+ <=> phenyl-D-lactate + NAD+ [Lactobacillus delbrueckii subsp. bulgaricus, Lactobacillus delbrueckii subsp. bulgaricus ATCC 11842]
Cofactors: NAD+ (enzyme binding structure analysis, overview) [Lactobacillus delbrueckii subsp. bulgaricus]; NADH [Lactobacillus delbrueckii subsp. bulgaricus]
KM: Michaelis-Menten kinetics, recombinant enzyme [Lactobacillus delbrueckii subsp. bulgaricus]; 0.0591 mM for phenylpyruvate (recombinant His-tagged enzyme, pH and temperature not specified in the publication) [Lactobacillus delbrueckii subsp. bulgaricus]
kcat: 8.48 s-1 for phenylpyruvate (recombinant His-tagged enzyme, pH and temperature not specified in the publication) [Lactobacillus delbrueckii subsp. bulgaricus]
Function: evolution (the enzyme belongs to the the NAD-dependent dehydrogenase family. Comparison with closely related members of the NAD-dependent dehydrogenase family reveals that whilst the D2-HDH core fold is structurally conserved, the substrate-binding site has a number of non-canonical features that may influence substrate selection and thus dictate the physiological function of the enzyme. The protein, 2-hydroxyisocaproate dehydrogenase (HO-HxoDH), is virtually identical to the D2-HDH, with only three amino-acid differences between the two proteins, all at sites not known to be biologically relevant) [Lactobacillus delbrueckii subsp. bulgaricus]; enzyme three-dimensional structure analysis, active site and cofactor binding site structures, overview [Lactobacillus delbrueckii subsp. bulgaricus]; physiological function (the substrate-binding site has a number of non-canonical features that may influence substrate selection and thus dictate the physiological function of the enzyme) [Lactobacillus delbrueckii subsp. bulgaricus]
Subunits: enzyme three-dimensional structure analysis, overview [Lactobacillus delbrueckii subsp. bulgaricus]
Crystal structure: purified enzyme in apoform and complexed with coenzyme NAD+, hanging drop vapor diffusion method, mixing of 400 nl of 10 mg/ml protein in 40 mM HEPES, pH 7.4, 300 mM NaCl, and 0.02% v/v monothioglycerol, with 400 nl reservoir solution containing 25% PEG 3350, 200 mM MgCl2, 100 mM HEPES, pH 7.5, and equilibration against 0.1 ml of reservoir solution at 19°C, crystals are supplemented with 10 mM NAD+ for the enzyme complex crystals, X-ray diffraction structure determination at 3.45 A and 2.75 A resolution, respectively, molecular replacement and modeling using the monomer structure of D-2-hydroxyisocaproate dehydrogenase (D-HicDH) from Lactobacillus casei, PDB ID 1DXY [Lactobacillus delbrueckii subsp. bulgaricus]
Cloning: gene Ldb1010, recombinant expression of His-tagged D2-HDH in Escherichia coli BL21(DE3) pLysS. The enzyme containing the non-native C-terminal hexahistidine tag and a 4-residue linker (Thr Ala Ser Gly linker) is enzymatically active [Lactobacillus delbrueckii subsp. bulgaricus]
Purification: recombinant His-tagged D2-HDH from Escherichia coli BL21(DE3) pLysS by nickel affinity chromatography and gel filtration [Lactobacillus delbrueckii subsp. bulgaricus]
Names used: D-isomer specific 2-hydroxyacid dehydrogenase [Lactobacillus delbrueckii subsp. bulgaricus]; D2-HDH [Lactobacillus delbrueckii subsp. bulgaricus]; Ldb1010 [Lactobacillus delbrueckii subsp. bulgaricus]

Kim, K.H.; Jia, X.; Jia, B.; Jeon, C.O. Identification and characterization of the L-malate dehydrogenases and L-lactate biosynthetic pathway in Leuconostoc mesenteroides ATCC 8293 (2018), J. Agric. Food Chem., 66, 8086-8093 .
Organisms: Leuconostoc mesenteroides subsp. mesenteroides, Leuconostoc mesenteroides subsp. mesenteroides 37Y, Leuconostoc mesenteroides subsp. mesenteroides ATCC 8293, Leuconostoc mesenteroides subsp. mesenteroides BCRC 11652, Leuconostoc mesenteroides subsp. mesenteroides CCM 1803, Leuconostoc mesenteroides subsp. mesenteroides DSM 20343, Leuconostoc mesenteroides subsp. mesenteroides JCM 6124, Leuconostoc mesenteroides subsp. mesenteroides NBRC 100496, Leuconostoc mesenteroides subsp. mesenteroides NCDO 523, Leuconostoc mesenteroides subsp. mesenteroides NCIMB 8023, Leuconostoc mesenteroides subsp. mesenteroides NCTC 12954, Leuconostoc mesenteroides subsp. mesenteroides NRRL B-1118
Protein: LEUM_1837 (Q03V58) [Leuconostoc mesenteroides subsp. mesenteroides, Leuconostoc mesenteroides subsp. mesenteroides 37Y, Leuconostoc mesenteroides subsp. mesenteroides ATCC 8293, Leuconostoc mesenteroides subsp. mesenteroides BCRC 11652, Leuconostoc mesenteroides subsp. mesenteroides CCM 1803, Leuconostoc mesenteroides subsp. mesenteroides DSM 20343, Leuconostoc mesenteroides subsp. mesenteroides JCM 6124, Leuconostoc mesenteroides subsp. mesenteroides NBRC 100496, Leuconostoc mesenteroides subsp. mesenteroides NCDO 523, Leuconostoc mesenteroides subsp. mesenteroides NCIMB 8023, Leuconostoc mesenteroides subsp. mesenteroides NCTC 12954, Leuconostoc mesenteroides subsp. mesenteroides NRRL B-1118]
Natural substrates and products: D-malate + NAD+ <=> oxaloacetate + NADH + H+ [Leuconostoc mesenteroides subsp. mesenteroides, Leuconostoc mesenteroides subsp. mesenteroides ATCC 8293, Leuconostoc mesenteroides subsp. mesenteroides BCRC 11652, Leuconostoc mesenteroides subsp. mesenteroides NCDO 523, Leuconostoc mesenteroides subsp. mesenteroides NRRL B-1118, Leuconostoc mesenteroides subsp. mesenteroides NCTC 12954, Leuconostoc mesenteroides subsp. mesenteroides JCM 6124, Leuconostoc mesenteroides subsp. mesenteroides NBRC 100496, Leuconostoc mesenteroides subsp. mesenteroides DSM 20343, Leuconostoc mesenteroides subsp. mesenteroides 37Y, Leuconostoc mesenteroides subsp. mesenteroides NCIMB 8023, Leuconostoc mesenteroides subsp. mesenteroides CCM 1803]
Substrates and products: 2-oxobutyrate + NADH + H+ <=> 2-hydroxybutyrate + NAD+ [Leuconostoc mesenteroides subsp. mesenteroides, Leuconostoc mesenteroides subsp. mesenteroides ATCC 8293, Leuconostoc mesenteroides subsp. mesenteroides BCRC 11652, Leuconostoc mesenteroides subsp. mesenteroides NCDO 523, Leuconostoc mesenteroides subsp. mesenteroides NRRL B-1118, Leuconostoc mesenteroides subsp. mesenteroides NCTC 12954, Leuconostoc mesenteroides subsp. mesenteroides JCM 6124, Leuconostoc mesenteroides subsp. mesenteroides NBRC 100496, Leuconostoc mesenteroides subsp. mesenteroides DSM 20343, Leuconostoc mesenteroides subsp. mesenteroides 37Y, Leuconostoc mesenteroides subsp. mesenteroides NCIMB 8023, Leuconostoc mesenteroides subsp. mesenteroides CCM 1803]; the recombinant the proteins derived from the Escherichia coli cells harboring plasmids pET28a/ldh0076, pET28a/ldh1837, and pET28a/ldh2043 do not show any enzymatic activity toward pyruvate, D-lactate, or L-lactate, indicating that they are not LDHs that catalyze the interconversion of pyruvate and lactate. All three proteins exhibit NADH-oxidation activity toward oxaloacetate and 2-oxobutyrate, producing malate and 2-hydroxybutyrate, respectively. The protein encoded by LEUM_0076 shows clear NAD+-reduction activity toward L-malate, producing oxaloacetate, whereas the other two proteins encoded by LEUM_1837 and LEUM_2043 display NAD+-reduction activity toward D-malate, producing oxaloacetate [Leuconostoc mesenteroides subsp. mesenteroides, Leuconostoc mesenteroides subsp. mesenteroides ATCC 8293, Leuconostoc mesenteroides subsp. mesenteroides BCRC 11652, Leuconostoc mesenteroides subsp. mesenteroides NCDO 523, Leuconostoc mesenteroides subsp. mesenteroides NRRL B-1118, Leuconostoc mesenteroides subsp. mesenteroides NCTC 12954, Leuconostoc mesenteroides subsp. mesenteroides JCM 6124, Leuconostoc mesenteroides subsp. mesenteroides NBRC 100496, Leuconostoc mesenteroides subsp. mesenteroides DSM 20343, Leuconostoc mesenteroides subsp. mesenteroides 37Y, Leuconostoc mesenteroides subsp. mesenteroides NCIMB 8023, Leuconostoc mesenteroides subsp. mesenteroides CCM 1803]; oxaloacetate + NADH + H+ <=> D-malate + NAD+ [Leuconostoc mesenteroides subsp. mesenteroides, Leuconostoc mesenteroides subsp. mesenteroides ATCC 8293, Leuconostoc mesenteroides subsp. mesenteroides BCRC 11652, Leuconostoc mesenteroides subsp. mesenteroides NCDO 523, Leuconostoc mesenteroides subsp. mesenteroides NRRL B-1118, Leuconostoc mesenteroides subsp. mesenteroides NCTC 12954, Leuconostoc mesenteroides subsp. mesenteroides JCM 6124, Leuconostoc mesenteroides subsp. mesenteroides NBRC 100496, Leuconostoc mesenteroides subsp. mesenteroides DSM 20343, Leuconostoc mesenteroides subsp. mesenteroides 37Y, Leuconostoc mesenteroides subsp. mesenteroides NCIMB 8023, Leuconostoc mesenteroides subsp. mesenteroides CCM 1803]
Cofactors: NAD+ [Leuconostoc mesenteroides subsp. mesenteroides]; NADH [Leuconostoc mesenteroides subsp. mesenteroides]
Function: metabolism (in Leuconostoc mesenteroides strain ATCC 8293, which lacks an L-ldh gene, L-lactate is produced through sequential enzymatic conversions from phosphoenolpyruvate to oxaloacetate, then L-malate, and finally L-lactate by phosphoenolpyruvate carboxylase (PEPC, gene ppcA, UniProt ID Q03VI7, LEUM_1694), L-MDH, and malolactic enzyme (MLE, UniProt ID Q03XG6, LEUM_1005), respectively) [Leuconostoc mesenteroides subsp. mesenteroides]
Temperature optimum: 25 °C (assay at) [Leuconostoc mesenteroides subsp. mesenteroides]
Cloning: recombinant expression of His-tagged enzyme in Escherichia coli strain BL21(DE3), coexpression with genes ldh1837 and ldh2043 [Leuconostoc mesenteroides subsp. mesenteroides]
Purification: recombinant His-tagged enzyme from Escherichia coli strain BL21(DE3) by nickel affinity chromatography and gel filtration [Leuconostoc mesenteroides subsp. mesenteroides]
Names used: D-malate dehydrogenases [Leuconostoc mesenteroides subsp. mesenteroides]; D-MDH [Leuconostoc mesenteroides subsp. mesenteroides]; ldh1837 [Leuconostoc mesenteroides subsp. mesenteroides]; LEUM_1837 [Leuconostoc mesenteroides subsp. mesenteroides]